EC 2.4.1.97: 1,3-beta-D-glucan phosphorylase (BRENDA)
Synonyms: 1,3-beta-D-glucan:orthophosphate glucosyltransferase, beta-(1-3)glucan phosphorylase, Bgp, laminarin phosphorylase, laminarin phosphoryltransferase, OdBGP, phosphorylase, 1,3-beta-glucan
MetaCyc pathways: laminaribiose degradation

Protein:
- Ochromonas malhamensis, Acacia verek, Thermosipho africanus, Thermosipho africanus TCF52B [Albrecht 1971, Lienart 1988, Ubiparip 2021, Pylkkaenen 2024, Pylkkaenen 2022]
- belongs to the class Chrysophyceae, golden algae; Ochromonas danica, Ochromonas danica NIES-2142 [Yamamoto 2013]
- A0A143T443 (Bacillus polymyxa); Paenibacillus polymyxa, Paenibacillus polymyxa ATCC 842 [Ubiparip 2021]
- A0A146IWE2; Ochromonas danica [Ubiparip 2021]
- A0A2I6SUQ9 (glycoside hydrolase family GH149); Euglena gracilis var. saccharophila [Kuhaudomlarp 2018]

Reaction and mechanism:
- [(1->3)-beta-D-glucosyl]n + phosphate = [(1->3)-beta-D-glucosyl]n-1 + alpha-D-glucose 1-phosphate (the enzyme also synthesizes 1,3-beta-glucan from alpha-D-glucose 1-phosphate and laminaribiose. Kinetic analysis indicate a sequential bi bi reaction mechanism); Ochromonas danica [Yamamoto 2013]

Natural substrates and products:
- (1,3-beta-D-glucosyl)n + phosphate -> (1,3-beta-D-glucosyl)n-1 + alpha-D-glucose 1-phosphate (enzyme may be a key factor in the regulation of cell-wall extension and build up by switching hydrolase and synthase activity in a balance dependent manner); Acacia verek [Lienart 1988]
- [(1->3)-beta-D-glucosyl]n + phosphate -> [(1->3)-beta-D-glucosyl]n-1 + alpha-D-glucose 1-phosphate; Thermosipho africanus, Paenibacillus polymyxa, Ochromonas danica, Thermosipho africanus TCF52B, Paenibacillus polymyxa ATCC 842 [Ubiparip 2021, Pylkkaenen 2024, Pylkkaenen 2022]

Substrates and products:
- beta-1,3-glucan synthesis using 2-nitrophenyl beta-D-glucopyranoside, 4-nitrophenyl beta-D-glucopyranoside, and 2-methoxy-4-(2-nitrovinyl)phenyl beta-D-glucopyranoside with Thermosipho africanus beta-1,3-glucan phosphorylase as catalyst. Activity of the enzymes with all assayed chromophoric acceptors (Glc, Glc-2NP, Glc-4NP, and Glc-MNP). Analysis of molar mass distributions and various structural parameters, such as morphology, fibril diameter, lamellar thickness, and crystal form of the produced beta-1,3-glucan products by e.g. MALDI-ToF-MS and NMR spectrometry. Phosphate release is measured using the malachite green phosphate assay. Glc is a poor acceptor for Ta1,3BGP; Thermosipho africanus [Pylkkaenen 2024]
- beta-glucan phosphorylases (beta-GPs) are carbohydrate-active enzymes that catalyze the degradation of beta-glucans (beta-Gs) with the use of inorganic phosphate, yielding alpha-D-glucose 1-phosphate (alpha-G1P) and a shorter carbohydrate chain as products. Because of the high energy content of the glucosyl phosphate, the reaction is readily reversible and can be used for the synthetic purposes of beta-glucans in vitro with a degree of polymerization (DP) of 3-34 and (1->3)-linkages; Thermosipho africanus, Paenibacillus polymyxa, Ochromonas danica, Paenibacillus polymyxa ATCC 842 [Ubiparip 2021]
- no phosphorolytic reaction with glucose, laminaribiose, cellobiose, celltriose, cellotetraose, cellopentaose, sohorose, gentiobiose, trehalose, kojibiose, nigerise, maltose, isomaltose, methyl alpha-D-glucopyranoside, methyl beta-D-glucopyranoside, p-nitrophenyl alpha-D-glucopyranoside, and p-nitrophenyl beta-D-glucopyranoside; Ochromonas danica, Ochromonas danica NIES-2142 [Yamamoto 2013]
- protein is able to catalyze the conversion of glucose and glucose 1-phosphate into oligosaccharides with degree of polymerization up to 12 glucose units. Tps3 acts exclusively on glucose-beta-1,3-glucose oligosaccharides.The activity is dependent on both glucose and glucose 1-phosphate as substrates, excluding either from the reaction mixture completely abolishes oligosaccharide production; Euglena gracilis var. saccharophila [Kuhaudomlarp 2018]
- (1,3-beta-D-glucosyl)n + phosphate -> (1,3-beta-D-glucosyl)n-1 + alpha-D-glucose 1-phosphate; Ochromonas malhamensis [Albrecht 1971]
- (1,3-beta-D-glucosyl)n + phosphate <=> (1,3-beta-D-glucosyl)n-1 + alpha-D-glucose 1-phosphate (in 50 mM citrate-phosphate buffer, pH 6.5, the phosphorolytic cleavage of laminarin and laminaribiose can be observed. In 0.02 M imidazole buffer, pH 6.5, the phosphorylase equilibrium lies in the direction of the synthesis reaction, alpha-D-glucose-1-phosphate as glucosyl donor is incorporated into laminaribiose); Acacia verek [Lienart 1988]
- [(1->3)-beta-D-glucosyl]n + alpha-D-glucose 1-phosphate <=> [(1->3)-beta-D-glucosyl]n+1 + phosphate; Thermosipho africanus, Paenibacillus polymyxa, Ochromonas danica, Thermosipho africanus TCF52B, Paenibacillus polymyxa ATCC 842 [Ubiparip 2021]
- [(1->3)-beta-D-glucosyl]n + phosphate <=> [(1->3)-beta-D-glucosyl]n-1 + alpha-D-glucose 1-phosphate; Thermosipho africanus, Paenibacillus polymyxa, Ochromonas danica, Thermosipho africanus TCF52B, Paenibacillus polymyxa ATCC 842 [Ubiparip 2021]
- alpha-D-glucose + glucose 1-phosphate <=> phosphate + laminaribiose; Euglena gracilis var. saccharophila [Kuhaudomlarp 2018]
- cellobiose + alpha-D-glucose 1-phosphate <=> cellotriose + phosphate; Thermosipho africanus, Thermosipho africanus TCF52B [Ubiparip 2021]
- cellopentaose + alpha-D-glucose 1-phosphate <=> cellohexaose + phosphate; Thermosipho africanus [Ubiparip 2021]
- cellotetraose + alpha-D-glucose 1-phosphate <=> cellopentaose + phosphate; Thermosipho africanus [Ubiparip 2021]
- cellotriose + alpha-D-glucose 1-phosphate <=> cellotetraose + phosphate; Thermosipho africanus [Ubiparip 2021]
- D-glucose + alpha-D-glucose 1-phosphate <=> laminaribiose + phosphate; Thermosipho africanus, Thermosipho africanus TCF52B [Ubiparip 2021]
- laminaribiose + alpha-D-glucose 1-phosphate <=> laminaritriose + phosphate; Paenibacillus polymyxa, Paenibacillus polymyxa ATCC 842 [Ubiparip 2021]
- laminaribiose + glucose 1-phosphate -> phosphate + laminarin; Ochromonas malhamensis [Albrecht 1971]
- laminaribiose + glucose 1-phosphate <=> phosphate + laminarin (in 50 mM citrate-phosphate buffer, pH 6.5, the phosphorolytic cleavage of laminarin and laminaribiose can be observed. In 0.02 M imidazole buffer, pH 6.5, the phosphorylase equilibrium lies in the direction of the synthesis reaction, alpha-D-glucose-1-phosphate as glucosyl donor is incorporated into laminaribiose); Acacia verek [Lienart 1988]
- laminaribiose + glucose 1-phosphate <=> phosphate + laminaritriose; Euglena gracilis var. saccharophila [Kuhaudomlarp 2018]
- laminarihexaose + alpha-D-glucose 1-phosphate <=> laminariheptaose + phosphate; Euglena gracilis var. saccharophila, Paenibacillus polymyxa [Kuhaudomlarp 2018, Ubiparip 2021]
- laminarihexaose + phosphate <=> laminaripentaose + alpha-D-glucose 1-phosphate (the enzyme can catalyze reactions in both synthetic and phosphorolytic directions. Equilibrium studies indicate that the enzyme favors the reaction in the synthetic direction); Ochromonas danica, Ochromonas danica NIES-2142 [Yamamoto 2013]
- laminaripentaose + alpha-D-glucose 1-phosphate <=> laminarihexaose + phosphate; Euglena gracilis var. saccharophila, Paenibacillus polymyxa [Kuhaudomlarp 2018, Ubiparip 2021]
- laminaripentaose + phosphate <=> laminaritetraose + alpha-D-glucose 1-phosphate (the enzyme can catalyze reactions in both synthetic and phosphorolytic directions. Equilibrium studies indicate that the enzyme favors the reaction in the synthetic direction); Ochromonas danica, Ochromonas danica NIES-2142 [Yamamoto 2013]
- laminaritetraose + alpha-D-glucose 1-phosphate <=> laminaripentaose + phosphate; Euglena gracilis var. saccharophila, Paenibacillus polymyxa [Kuhaudomlarp 2018, Ubiparip 2021]
- laminaritetraose + phosphate <=> laminaritriose + alpha-D-glucose 1-phosphate (the enzyme can catalyze reactions in both synthetic and phosphorolytic directions. Equilibrium studies indicate that the enzyme favors the reaction in the synthetic direction); Ochromonas danica, Ochromonas danica NIES-2142 [Yamamoto 2013]
- laminaritriose + alpha-D-glucose 1-phosphate <=> laminaritetraose + phosphate; Euglena gracilis var. saccharophila, Paenibacillus polymyxa [Kuhaudomlarp 2018, Ubiparip 2021]
- laminaritriose + phosphate -> laminaribiose + alpha-D-glucose 1-phosphate; Euglena gracilis var. saccharophila [Kuhaudomlarp 2018]
- laminaritriose + phosphate <=> laminaribiose + alpha-D-glucose 1-phosphate (the enzyme can catalyze reactions in both synthetic and phosphorolytic directions. Equilibrium studies indicate that the enzyme favors the reaction in the synthetic direction; product: products analysed by thin layer chromatography TLC); Ochromonas danica, Ochromonas danica NIES-2142 [Yamamoto 2013]
- xylose + alpha-D-glucose 1-phosphate <=> ? + phosphate; Thermosipho africanus [Ubiparip 2021]

Cofactors:
- AMP (low concentration: stimulation, Km: 0.04 mM); Ochromonas malhamensis [Albrecht 1971]

Inhibitors (-):
- 1-deoxynojirimycin (weak competitive inhibition); Euglena gracilis var. saccharophila [Kuhaudomlarp 2018]
- AMP (non-competitive inhibition at high concentration); Ochromonas malhamensis [Albrecht 1971]

Ki:
- 20 mM for AMP; Ochromonas malhamensis [Albrecht 1971]

KM:
- 0.25 mM for glucose; Acacia verek [Lienart 1988]
- 0.34 mM for laminaribiose (phosphorolytic reaction); Acacia verek [Lienart 1988]
- 0.47 mM for Laminarin (phosphorolytic reaction); Acacia verek [Lienart 1988]
- 0.56 mM for alpha-D-glucose (pH 7.0, 30°C); Euglena gracilis var. saccharophila [Kuhaudomlarp 2018]
- 0.67 mM for laminaribiose (pH 7.0, 30°C); Euglena gracilis var. saccharophila [Kuhaudomlarp 2018]
- 1 mM for Laminarin; Ochromonas malhamensis [Albrecht 1971]
- 1 mM for laminaritriose (pH and temperature not specified in the publication); Paenibacillus polymyxa [Ubiparip 2021]
- 1.26 mM for laminaritriose (pH 7.0, 30°C); Euglena gracilis var. saccharophila [Kuhaudomlarp 2018]
- 1.41 mM for laminaritetraose (pH 7.0, 30°C); Euglena gracilis var. saccharophila [Kuhaudomlarp 2018]
- 1.45 mM for laminaribiose (reaction with glucose 1-phosphate); Acacia verek [Lienart 1988]
- 1.6 mM for alpha-D-glucose 1-phosphate (pH 7.5, 75°C); Thermosipho africanus [Ubiparip 2021]
- 1.6 mM for laminaribiose (pH and temperature not specified in the publication); Paenibacillus polymyxa [Ubiparip 2021]
- 1.6 mM for Laminaripentaose (pH and temperature not specified in the publication); Paenibacillus polymyxa [Ubiparip 2021]
- 1.7 mM for Laminarin (reaction with glucose 1-phosphate); Acacia verek [Lienart 1988]
- 1.8 mM for laminaritetraose (pH and temperature not specified in the publication); Paenibacillus polymyxa [Ubiparip 2021]
- 12 mM for glucose 1-phosphate; Ochromonas malhamensis [Albrecht 1971]
- 14.3 mM for D-glucose (pH 7.5, 75°C); Thermosipho africanus [Ubiparip 2021]
- 2.29 mM for Laminaripentaose (pH 7.0, 30°C); Euglena gracilis var. saccharophila [Kuhaudomlarp 2018]
- 2.3 mM for Laminarihexaose (pH and temperature not specified in the publication); Paenibacillus polymyxa [Ubiparip 2021]
- 2.6 mM for cellopentaose (pH 7.5, 75°C); Thermosipho africanus [Ubiparip 2021]
- 2.88 mM for Laminarihexaose (pH 7.0, 30°C); Euglena gracilis var. saccharophila [Kuhaudomlarp 2018]
- 25 mM for phosphate; Ochromonas malhamensis [Albrecht 1971]
- 25.7 mM for xylose (pH 7.5, 75°C); Thermosipho africanus [Ubiparip 2021]
- 3.7 mM for cellotetraose (pH 7.5, 75°C); Thermosipho africanus [Ubiparip 2021]
- 4 mM for cellotriose (pH 7.5, 75°C); Thermosipho africanus [Ubiparip 2021]
- 4.1 mM for laminaritriose (with phosphate, pH 7.5, 30°C); Ochromonas danica [Yamamoto 2013]
- 4.4 mM for phosphate (with laminaritriose, pH 7.5, 30°C); Ochromonas danica [Yamamoto 2013]
- 7.5 mM for cellobiose (pH 7.5, 75°C); Thermosipho africanus [Ubiparip 2021]

kcat:
- 1.08 s-1 for laminaribiose (pH 7.0, 30°C); Euglena gracilis var. saccharophila [Kuhaudomlarp 2018]
- 1.1 s-1 for alpha-D-glucose (pH 7.0, 30°C); Euglena gracilis var. saccharophila [Kuhaudomlarp 2018]
- 1.1 s-1 for Laminarihexaose (pH 7.0, 30°C); Euglena gracilis var. saccharophila [Kuhaudomlarp 2018]
- 1.12 s-1 for laminaritetraose (pH 7.0, 30°C); Euglena gracilis var. saccharophila [Kuhaudomlarp 2018]
- 1.12 s-1 for laminaritriose (pH 7.0, 30°C); Euglena gracilis var. saccharophila [Kuhaudomlarp 2018]
- 1.13 s-1 for Laminaripentaose (pH 7.0, 30°C); Euglena gracilis var. saccharophila [Kuhaudomlarp 2018]
- 1.4 s-1 for xylose (pH 7.5, 75°C); Thermosipho africanus [Ubiparip 2021]
- 27 s-1 for Laminaripentaose (pH and temperature not specified in the publication); Paenibacillus polymyxa [Ubiparip 2021]
- 30 s-1 for Laminarihexaose (pH and temperature not specified in the publication); Paenibacillus polymyxa [Ubiparip 2021]
- 30.3 s-1 for D-glucose (pH 7.5, 75°C); Thermosipho africanus [Ubiparip 2021]
- 32 s-1 for laminaribiose (pH and temperature not specified in the publication); Paenibacillus polymyxa [Ubiparip 2021]
- 33 s-1 for laminaritetraose (pH and temperature not specified in the publication); Paenibacillus polymyxa [Ubiparip 2021]
- 33 s-1 for laminaritriose (pH and temperature not specified in the publication); Paenibacillus polymyxa [Ubiparip 2021]
- 361 s-1 for cellobiose (pH 7.5, 75°C); Thermosipho africanus [Ubiparip 2021]
- 400 s-1 for laminaritriose (with phosphate, pH 7.5, 30°C); Ochromonas danica [Yamamoto 2013]
- 527 s-1 for cellopentaose (pH 7.5, 75°C); Thermosipho africanus [Ubiparip 2021]
- 603 s-1 for cellotriose (pH 7.5, 75°C); Thermosipho africanus [Ubiparip 2021]
- 612 s-1 for cellotetraose (pH 7.5, 75°C); Thermosipho africanus [Ubiparip 2021]
- 7.6 s-1 for alpha-D-glucose 1-phosphate (pH 7.5, 75°C); Thermosipho africanus [Ubiparip 2021]

kcat/KM:
- 0.38 mM-1 s-1 for Laminarihexaose (pH 7.0, 30°C); Euglena gracilis var. saccharophila [Kuhaudomlarp 2018]
- 0.5 mM-1 s-1 for Laminaripentaose (pH 7.0, 30°C); Euglena gracilis var. saccharophila [Kuhaudomlarp 2018]
- 0.79 mM-1 s-1 for laminaritetraose (pH 7.0, 30°C); Euglena gracilis var. saccharophila [Kuhaudomlarp 2018]
- 0.89 mM-1 s-1 for laminaritriose (pH 7.0, 30°C); Euglena gracilis var. saccharophila [Kuhaudomlarp 2018]
- 1.62 mM-1 s-1 for laminaribiose (pH 7.0, 30°C); Euglena gracilis var. saccharophila [Kuhaudomlarp 2018]
- 1.99 mM-1 s-1 for alpha-D-glucose (pH 7.0, 30°C); Euglena gracilis var. saccharophila [Kuhaudomlarp 2018]

Specific activity:
- 10.92 µmol/min/mg; Ochromonas malhamensis [Albrecht 1971]
- 26.5 µmol/min/mg (purified enzyme, 30°C, pH 7.5); Ochromonas danica [Yamamoto 2013]

Function:
- analysis of beta-1,3-glucan supramolecular complexation into intricate hierarchical architectures over several length scales, using a recombinantly produced beta-1,3-glucan phosphorylase (Ta1,3BGP) by fine-tuning solution conditions during particle nucleation and growth, overview. Synthesis of interconnected parallel hexagonal lamellae composed of 8 nm thick sheets of highly expanded paracrystals. The architecture consists of beta-1,3-glucan triple-helices with considerable inter-intra hydrogen bonding within, as well as in between adjacent triple helices. Microparticle assembly. Enzyme activity assay optimization and evaluation, overview; Thermosipho africanus [Pylkkaenen 2022]
- evolution (the enzyme belongs to the glycosylhydrolase family 161, GH161); Thermosipho africanus, Paenibacillus polymyxa, Ochromonas danica [Ubiparip 2021]
- metabolism (beta-glucan phosphorylases are carbohydrate-active enzymes that catalyze the reversible degradation of beta-linked glucose polymers, with outstanding potential for the biocatalytic bottom-up synthesis of beta-glucans as major bioactive compounds. Three different phosphorylase specificities have been described that involve the disaccharide laminaribiose or beta-1,3-glucans, i.e. laminaribiose phosphorylase (LBP, EC 2.4.1.31), beta-1,3-oligoglucan phosphorylase (BOP, EC 2.4.1.30), and beta-1,3-polyglucan or laminarin phosphorylase (BGP, EC 2.4.1.97). Although all can degrade the characteristic beta-1,3-glycosidic linkage, they exhibit a different preference for the chain length of their substrate); Thermosipho africanus, Paenibacillus polymyxa, Ochromonas danica [Ubiparip 2021]
- physiological function (the enzyme synthesizes beta-1,3-glucans, which are ubiquitously observed in various biological systems with diverse physio-ecological functions); Thermosipho africanus [Pylkkaenen 2022]

Localisation:
- cell wall (bound); Acacia verek [Lienart 1988]

Source tissue:
- cell culture; Acacia verek [Lienart 1988]

Variants:
- the inability of some beta-1,3-oligoglucan phosphorylases (BOPs, EC 2.4.1.30) and beta-1,3-polyglucan (or laminarin) phosphorylases (BGPs) to use glucose as an acceptor for beta-glucan synthesis can be overcome through coupled reactions with laminaribiose phosphorylases (EC 2.4.1.31); Thermosipho africanus, Paenibacillus polymyxa, Ochromonas danica [Ubiparip 2021]

Subunits:
- heterodimer (x * 113000, x * 118000, x * 124000, and/or homodimer, native enzyme 250000 Da, SDS-PAGE, the three bands can not be separated); Ochromonas danica [Yamamoto 2013]
- homodimer (x * 113000, x * 118000, x * 124000, and/or heterodimer, native enzyme 250000 Da, SDS-PAGE, the three bands can not be separated); Ochromonas danica [Yamamoto 2013]

Molecular weight:
- 113000 Da (x * 113000, x * 118000, x * 124000, and/or heterodimer, native enzyme 250000 Da, SDS-PAGE, the three bands can not be separated); Ochromonas danica [Yamamoto 2013]
- 113000 Da (x * 113000, x * 118000, x * 124000, and/or homodimer, native enzyme 250000 Da, SDS-PAGE, the three bands can not be separated); Ochromonas danica [Yamamoto 2013]
- 118000 Da (x * 113000, x * 118000, x * 124000, and/or heterodimer, native enzyme 250000 Da, SDS-PAGE, the three bands can not be separated); Ochromonas danica [Yamamoto 2013]
- 118000 Da (x * 113000, x * 118000, x * 124000, and/or homodimer, native enzyme 250000 Da, SDS-PAGE, the three bands can not be separated); Ochromonas danica [Yamamoto 2013]
- 124000 Da (x * 113000, x * 118000, x * 124000, and/or heterodimer, native enzyme 250000 Da, SDS-PAGE, the three bands can not be separated); Ochromonas danica [Yamamoto 2013]
- 124000 Da (x * 113000, x * 118000, x * 124000, and/or homodimer, native enzyme 250000 Da, SDS-PAGE, the three bands can not be separated); Ochromonas danica [Yamamoto 2013]
- 250000 Da (by gel filtration, indicating a homodimer and/or a heterodimer); Ochromonas danica [Yamamoto 2013]

pH optimum:
- 5.5; Ochromonas malhamensis, Ochromonas danica [Albrecht 1971, Ubiparip 2021]
- 5.5 (the activity is low at neutral pH and almost no activity is observed at pH 8.5); Ochromonas danica [Yamamoto 2013]
- 7 (assay at); Thermosipho africanus [Pylkkaenen 2024]
- 7.5; Thermosipho africanus [Ubiparip 2021]
- 7.5 (assay at); Ochromonas danica [Yamamoto 2013]

pH range:
- optimum at pH 5.5, the activity is low at neutral pH and almost no activity is observed at pH 8.5; Ochromonas danica [Yamamoto 2013]
- 5-5.5 (pH 5.0: 50% of activity maximum, pH 5.5: activity maximum); Ochromonas malhamensis [Albrecht 1971]
- 5-8; Euglena gracilis var. saccharophila [Kuhaudomlarp 2018]

Temperature optimum:
- 22.5 °C; Ochromonas malhamensis [Albrecht 1971]
- 25 °C; Ochromonas danica [Ubiparip 2021]
- 25-30 °C (assay at 30°C); Ochromonas danica [Yamamoto 2013]
- 50 °C (assay at); Thermosipho africanus [Pylkkaenen 2024, Pylkkaenen 2022]
- 75 °C; Thermosipho africanus [Ubiparip 2021]

Temperature range:
- 16-27 °C (about 50% of activity maximum at 16°C and 27°C); Ochromonas malhamensis [Albrecht 1971]
- 25-80 °C (activity range); Thermosipho africanus [Pylkkaenen 2022]
- 30-40 °C; Euglena gracilis var. saccharophila [Kuhaudomlarp 2018]

pH stability:
- 4.7-9.1 (at 4°C for 15 h); Ochromonas danica [Yamamoto 2013]

Thermal stability:
- 40 °C (stable up to 40°C at pH 7.5 for 30 min); Ochromonas danica [Yamamoto 2013]

Stability:
- freezing and thawing, loss of activity; Ochromonas malhamensis [Albrecht 1971]

Storage:
- 0-4°C, stable for several weeks; Ochromonas malhamensis [Albrecht 1971]

Cloning:
- expression in Escherichia coli; Euglena gracilis var. saccharophila [Kuhaudomlarp 2018]
- gene bgp, recombinant expression of His6-tagged enzyme in Saccharomyces cerevisiae strain InvSc1 from an expression vector under the regulation of the constitutive ENO1 promoter and ENO1 terminator; Thermosipho africanus [Pylkkaenen 2024]

Purification:
- purified from a cell-free extract by ammonium sulfate fractionation and 3 steps of column chromatography, 93.3 fold with a yield 16.7%, 2 mg of purified enzyme is obtained from 5 l culture; Ochromonas danica [Yamamoto 2013]
- recombinant His6-tagged enzyme from Saccharomyces cerevisiae strain InvSc1 by nickel affinity chromatography and ultrafiltration; Thermosipho africanus [Pylkkaenen 2024]

Application:
- biotechnology (synthesis of nanoscale product constructs by the enzyme, sheet-like lamellar structures observed on the surface of facetted hexagonal beta-1,3-D-glucan particles, for drug (e.g. acetaminophen and acetylsalicylic acid) deliverance and release in the body); Thermosipho africanus [Pylkkaenen 2022]
- molecular biology (synthesis of nanoscale product constructs by the enzyme, sheet-like lamellar structures observed on the surface of facetted hexagonal beta-1,3-D-glucan particles, for drug (e.g. acetaminophen and acetylsalicylic acid) deliverance and release in the body); Thermosipho africanus [Pylkkaenen 2022]
- synthesis (beta-1,3-glucans draw considerable attention for their proven beneficial effects on immunomodulation, cholesterol levels, and glycemic control, and their use as additives in food or moisturizing personal care products. Usage of the enzyme for beta-1,3-glucan synthesis); Thermosipho africanus, Paenibacillus polymyxa, Ochromonas danica [Ubiparip 2021]

Names used:
- beta-1,3-glucan phosphorylase; Thermosipho africanus [Pylkkaenen 2024, Pylkkaenen 2022]
- beta-1,3-oligoglucan phosphorylase; Thermosipho africanus, Paenibacillus polymyxa, Ochromonas danica [Ubiparip 2021]
- beta-GP; Thermosipho africanus, Paenibacillus polymyxa, Ochromonas danica [Ubiparip 2021]
- Bgp; Ochromonas danica, Thermosipho africanus, Paenibacillus polymyxa [Yamamoto 2013, Ubiparip 2021]
- laminarin phosphorylase; Thermosipho africanus, Paenibacillus polymyxa [Ubiparip 2021]
- OdBGP; Ochromonas danica [Yamamoto 2013, Ubiparip 2021]
- Ta1,3BGP; Thermosipho africanus [Pylkkaenen 2024, Pylkkaenen 2022]

References:
[Albrecht 1971] Albrecht, G.J.; Kauss, H. Purification, crystallization and properties of a beta-(1->3)-glucan phosphorylase from Ochromonas malhamensis (1971), Phytochemistry, 10, 1293-1298.
[Lienart 1988] Lienart, Y.; Comtat, J.; Barnoud, F. Wall-bound 1,3-beta-D-glucan:orthophosphate glucosyltransferase activity from Acacia cultured cells (1988), Plant Sci., 58, 165-170.
[Yamamoto 2013] Yamamoto, Y.; Kawashima, D.; Hashizume, A.; Hisamatsu, M.; Isono, N. Purification and characterization of 1,3-beta-D-glucan phosphorylase from Ochromonas danica (2013), Biosci. Biotechnol. Biochem., 77, 1949-1954.
[Kuhaudomlarp 2018] Kuhaudomlarp, S.; Patron, N.; Henrissat, B.; Rejzek, M.; Saalbach, G.; Field, R. Identification of Euglena gracilis beta-1,3-glucan phosphorylase and establishment of a new glycoside hydrolase (GH) family GH149 (2018), J. Biol. Chem., 293, 2865-2876 .
[Ubiparip 2021] Ubiparip, Z.; De Doncker, M.; Beerens, K.; Franceus, J.; Desmet, T. beta-Glucan phosphorylases in carbohydrate synthesis (2021), Appl. Microbiol. Biotechnol., 105, 4073-4087.
[Pylkkaenen 2024] Pylkkaenen, R.; Maaheimo, H.; Liljestroem, V.; Mohammadi, P.; Penttilae, M. Glycoside phosphorylase catalyzed cellulose and beta-1,3-glucan synthesis using chromophoric glycosyl acceptors (2024), Biomacromolecules, 25, 5048-5057.
[Pylkkaenen 2022] Pylkkaenen, R.; Mohammadi, P.; Liljestroem, V.; Plazinski, W.; Beaune, G.; Timonen, J.V.I.; Penttilae, M. beta-1,3-glucan synthesis, novel supramolecular self-assembly, characterization and application (2022), Nanoscale, 14, 15533-15541.